Sirtuin Family and Diabetic Kidney Disease
Sirtuin Family and Diabetic Kidney Disease. Che Bian, et al. Front Endocrinol (Lausanne). 2022;13:901066. PMC9238361, F2

Cellular NAD+ metabolism induced by Sirtuin family. The enzymatic activity of the Sirtuin family is mainly to remove the acetyl group from the target protein. Firstly, NAD+ is cut into NAM and ADP-ribose, and the acetyl group on the target protein is transferred to ADP-ribose to form acetyl-ADP-ribose. Therefore, some members of the Sirtuin family can also play a role in ADP ribosyltransferase. The increase of NAD+ levels is closely related to the activation of the Sirtuin family members during moderate fasting and caloric restriction. On the contrary, aging, cancer, cardiovascular and cerebrovascular diseases as well as metabolic diseases such as insulin resistance lead to a decrease in NAD+ levels, which is related to the decrease in Sirtuin family activity. Mammalian cells can produce NAD+ from Tryptophan via the Kynurenine pathway or from NA, one of the forms of vitamin B3, via the Preiss-Handler pathway, while most NAD+ is recovered from NAM and NR via the Salvage pathway. NAD+ can be reduced to NADH during glycolysis, fatty acid oxidation, and the TCA cycle. NAD+ also acts as a substrate for enzymes such as Sirtuins, producing NAM as a byproduct, and affects metabolism, genomic stability, gene expression, inflammation, circadian rhythm, and stress resistance. This response pattern of the Sirtuin family is extensive. SIRT1, SIRT6, and SIRT7 exist in the nucleus, SIRT2 exists in the cytoplasm, while SIRT3, SIRT4, and SIRT5 exist in the mitochondrion. Abbreviations: Ac, acetylation; eNAMPT, extracellular nicotinamide phosphoribosyltransferase; ETC, electron transport chain; iNAMPT, intracellular nicotinamide phosphoribosyltransferase; MNAM, N 1-methylnicotinamide; NA, nicotinic acid; NAD+, nicotinamide adenine dinucleotide; NADH, nicotinamide adenine dinucleotide; NADK, NAD+ kinase; NADP/NADPH, nicotinamide adenine dinucleotide phosphate; NAM, nicotinamide; NAMN, nicotinamide mononucleotide; NAPRT, nicotinic acid phosphoribosyltransferase; NMN, nicotinamide mononucleotide; NMNAT, nicotinamide mononucleotide adenylyltransferases; NR, nicotinamide riboside; NRK1&2, nicotinamide riboside kinases 1 and 2; TCA, tricarboxylic acid.

Automatic matches of the figure's words to Homo sapiens gene names (unchecked): SIRT3, SIRT4, SIRT5, SLC7A5, SLC36A4, SLC5A8, SLC22A13, NAPRT, NADK, SIRT2, SLC12A8, SIRT1, SIRT6, SIRT7
